RHEA:87351: (7Z,10Z,13Z,16Z,19Z)-docosapentaenoyl-CoA + O2 = (2E,7Z,10Z,13Z,16Z,19Z)-docosahexaenoyl-CoA + H2O2

Left side:
- (7Z,10Z,13Z,16Z,19Z)-docosapentaenoyl-CoA [(7Z,10Z,13Z,16Z,19Z)-docosapentaenoyl-CoA(4−)]: CHEBI:73870; formula C43H64N7O17P3S, charge -4; SMILES CC/C=C\C/C=C\C/C=C\C/C=C\C/C=C\CCCCCC(=O)SCCNC(=O)CCNC(=O)[C@H](O)C(C)(C)COP(=O)([O-])OP(=O)([O-])OC[C@H]1O[C@@H](n2cnc3c(N)ncnc32)[C@H](O)[C@@H]1OP(=O)([O-])[O-]
- O2 [dioxygen]: CHEBI:15379; formula O2, charge 0; SMILES O=O
Right side:
- (2E,7Z,10Z,13Z,16Z,19Z)-docosahexaenoyl-CoA [(2E,7Z,10Z,13Z,16Z,19Z)-docosahexaenoyl-CoA(4−)]: CHEBI:76461; formula C43H62N7O17P3S, charge -4; SMILES CC/C=C\C/C=C\C/C=C\C/C=C\C/C=C\CCC/C=C/C(=O)SCCNC(=O)CCNC(=O)[C@H](O)C(C)(C)COP(=O)([O-])OP(=O)([O-])OC[C@H]1O[C@@H](n2cnc3c(N)ncnc32)[C@H](O)[C@@H]1OP(=O)([O-])[O-]
- H2O2 [hydrogen peroxide]: CHEBI:16240; formula H2O2, charge 0; SMILES OO
Reaction SMILES (left to right): CC/C=C\C/C=C\C/C=C\C/C=C\C/C=C\CCCCCC(=O)SCCNC(=O)CCNC(=O)[C@H](O)C(C)(C)COP(=O)([O-])OP(=O)([O-])OC[C@H]1O[C@@H](N2C=NC3=C2N=CN=C3N)[C@H](O)[C@@H]1OP(=O)([O-])[O-].O=O>>CC/C=C\C/C=C\C/C=C\C/C=C\C/C=C\CCC/C=C/C(=O)SCCNC(=O)CCNC(=O)[C@H](O)C(C)(C)COP(=O)([O-])OP(=O)([O-])OC[C@H]1O[C@@H](N2C=NC3=C2N=CN=C3N)[C@H](O)[C@@H]1OP(=O)([O-])[O-].[H]OO[H]
Status: approved, chemically balanced.
Specific form of: a long-chain 2,3-saturated fatty acyl-CoA + O2 = a long-chain (2E)-enoyl-CoA + H2O2 (RHEA:78851)

Literature: PMID:8327852
